Reaction: 5-Phenyl-1,3-oxazinane-2,4-dione + H2O <=> 3-Carbamoyl-2-phenylpropionic acid
KEGG reaction R08311

[Equation]
5-Phenyl-1,3-oxazinane-2,4-dione + H2O <=> 3-Carbamoyl-2-phenylpropionic acid

[Compounds]
* H2O (C00001, H2O)
* 3-Carbamoyl-2-phenylpropionic acid (C16591, C10H11NO4)
* 5-Phenyl-1,3-oxazinane-2,4-dione (C16596, C10H9NO3)

[Substrate-product pairs]
* 3-Carbamoyl-2-phenylpropionic acid / 5-Phenyl-1,3-oxazinane-2,4-dione (RC02272)

[Pathways]
* Drug metabolism - cytochrome P450 (map00982)

[Comment]
* unclear reaction (hydrolyzing, non-enzymatic or enzymatic)
